Reaction: D-mannonate + NAD(+) = NADH + H(+) + D-mannuronate
Mass and charge balanced.
Compounds:
- D-mannonate (MNXM1045; chebi:17767), C6H11O7, charge -1, SMILES O=C([O-])[C@@H](O)[C@@H](O)[C@H](O)[C@H](O)CO
- NAD(+) (MNXM8; chebi:57540), C21H26N7O14P2, charge -1, SMILES NC(=O)C1=CC=C[N+]([C@@H]2O[C@H](COP(=O)([O-])OP(=O)([O-])OC[C@H]3O[C@@H](N4C=NC5=C4N=CN=C5N)[C@H](O)[C@@H]3O)[C@@H](O)[C@H]2O)=C1
- NADH (MNXM10; chebi:57945), C21H27N7O14P2, charge -2, SMILES NC(=O)C1=CN([C@@H]2O[C@H](COP(=O)([O-])OP(=O)([O-])OC[C@H]3O[C@@H](N4C=NC5=C4N=CN=C5N)[C@H](O)[C@@H]3O)[C@@H](O)[C@H]2O)C=CC1
- H(+) (MNXM1; mnx:PROTON), H, charge 1, SMILES [H+]
- D-mannuronate (MNXM726851; chebi:30624), C6H9O7, charge -1, SMILES O=C[C@@H](O)[C@@H](O)[C@H](O)[C@H](O)C(=O)[O-]

The same reaction in each source database:
- Rhea: D-mannonate + NAD(+) = D-mannuronate + NADH + H(+)

Names: mannuronate reductase
EC numbers: 1.1.1.131 (mannuronate reductase)
Source identifiers: Rhea 10632
MetaNetX MNXR165417
